Caption: Ca2+signaling in T. gondii tachyzoites. Ca2+ enters the parasite likely through a Ca2+ channel that is sensitive to nifedipine. Inside the cell, Ca2+ is pumped either outside by a plasma membrane type Ca2+ ATPase or into organelles like the SERCA-Ca2+-ATPases localized to the endoplasmic reticulum (ER). The plasma membrane type Ca2+-ATPase in Toxoplasma also localizes to acidic stores (AS) like acidocalcisome or PLV. A signaling cascade that starts by an increase in cGMP level would lead to activation of a cGMP-protein kinase G that would result in cytosolic Ca2+ fluctuations that would activate biological responses like microneme (MIC) secretion. In this hypothetical scenario PKA could phosphorylate an unidentified phosphodiesterase (PDE) resulting in its inhibition and leading to an increase in cGMP levels. Downstream to PKG the pathway is hypothetical because the evidence is incomplete but CDPK3 could be part of it together with PI-PLC. The hydrolysis of phosphatidylinositol 4,5 bisphosphate (PIP2) by PI-PLC forms two second messengers inositol 1,4,5-trisphosphate (IP3) and diacylglycerol (DAG). IP3 would act on an unknown release channel in the ER allowing Ca2+ to be released into the cytosol, which could activate CDPK1 stimulating microneme secretion. Changes in DAG levels would activate DAGK1 (DAG kinase 1), which converts DAG into phosphatidic acid (PA), which is sensed by the micronemal protein APH (acylated pleckstrin homology domain-containing protein) stimulating secretion. A Ca2+ /H+ exchanger that was characterized in the PLV could use the proton gradient to take-up Ca2+ into the acidic store []. How Ca2+ is released into the cytoplasm is not known. The bar at the upper right represents a Ca2+ concentration scale by blue color gradient (light to dark). Known pathways are shown by continuous lines, while hypothetical ones are represented by dashed lines.
Paper: Calcium signaling and the lytic cycle of the Apicomplexan parasite Toxoplasma gondii. Miryam Andrea Hortua Triana, et al. Biochim Biophys Acta Mol Cell Res. 2018 Nov;1865(11 Pt B):1846-1856. PMC6477927, Figure 2
Pathway figure: Ca2+signaling in T
